Pathway: serotonin biosynthesis
Organism: Gallus gallus (Chicken)

Class: Aromatic compound metabolism

Sub-pathway: serotonin from L-tryptophan
Step 1 of 2: Tryptophan 5-hydroxylase 1, gene TPH1, UniProt P70080, EC 1.14.16.4
  (6R)-L-erythro-5,6,7,8-tetrahydrobiopterin + L-tryptophan + O2 = 5-hydroxy-L-tryptophan + (4aS,6R)-4a-hydroxy-L-erythro-5,6,7,8-tetrahydrobiopterin [RHEA:16709]
  Cofactors: Fe(2+)
  Function: Oxidizes L-tryptophan to 5-hydroxy-l-tryptophan in the rate-determining step of serotonin biosynthesis.
  Evidence for the pathway: by similarity
